Protein lipoylation via endogenous pathway in Prochlorococcus marinus (strain SARG / CCMP1375 / SS120)

Class: Protein modification

Sub-pathway: protein N(6)-(lipoyl)lysine from octanoyl-[acyl-carrier-protein]
Step 1 of 2: Octanoyltransferase, gene lipB (Pro_0398), UniProt Q7VDH8, EC 2.3.1.181
  octanoyl-[ACP] + L-lysyl-[protein] = N(6)-octanoyl-L-lysyl-[protein] + holo-[ACP] + H(+) [RHEA:17665]
  Location: Cytoplasm
  Evidence for the pathway: by sequence model
Step 2 of 2: Lipoyl synthase 1, gene lipA1 (Pro_1670), UniProt Q7V9Z9, EC 2.8.1.8
  [[Fe-S] cluster scaffold protein carrying a second [4Fe-4S](2+) cluster] + N(6)-octanoyl-L-lysyl-[protein] + 2 oxidized [2Fe-2S]-[ferredoxin] + 2 S-adenosyl-L-methionine + 4 H(+) = [[Fe-S] cluster scaffold protein] + N(6)-[(R)-dihydrolipoyl]-L-lysyl-[protein] + 4 Fe(3+) + 2 hydrogen sulfide + 2 5'-deoxyadenosine + 2 L-methionine + 2 reduced [2Fe-2S]-[ferredoxin] [RHEA:16585]
  Cofactors: [4Fe-4S] cluster
  Location: Cytoplasm
  Evidence for the pathway: by sequence model
Step 2 of 2: Lipoyl synthase 2, gene lipA2 (Pro_1099), UniProt Q7VBJ3, EC 2.8.1.8
  [[Fe-S] cluster scaffold protein carrying a second [4Fe-4S](2+) cluster] + N(6)-octanoyl-L-lysyl-[protein] + 2 oxidized [2Fe-2S]-[ferredoxin] + 2 S-adenosyl-L-methionine + 4 H(+) = [[Fe-S] cluster scaffold protein] + N(6)-[(R)-dihydrolipoyl]-L-lysyl-[protein] + 4 Fe(3+) + 2 hydrogen sulfide + 2 5'-deoxyadenosine + 2 L-methionine + 2 reduced [2Fe-2S]-[ferredoxin] [RHEA:16585]
  Cofactors: [4Fe-4S] cluster
  Location: Cytoplasm
  Function: Catalyzes the radical-mediated insertion of two sulfur atoms into the C-6 and C-8 positions of the octanoyl moiety bound to the lipoyl domains of lipoate-dependent enzymes, thereby converting the octanoylated domains into lipoylated derivatives.
  Evidence for the pathway: by sequence model
